KRTAP10-6 (Homo sapiens): relations recorded in Comparative Toxicogenomics Database
This database curates links between chemicals and genes. Its gene-to-gene pairs are inferred by rule, often only because both genes are linked to the same chemical, so the cited papers may not show a direct effect.

KRTAP10-6 is affected by CGP 52608 [PMID 28238834]; Resveratrol [PMID 23557933]; aflatoxin B1 [PMID 30157460]; benzo[a]pyrene [PMID 27901495, 30157460]; valproic acid [PMID 29154799].
KRTAP10-6 is in a complex with RORA.